Organism: Homo sapiens

Regulation collected from pathway and interaction resources:
ATF4 (Cyclic AMP-dependent transcription factor ATF-4) induces transcription of [this gene product] [SIGNOR; PMID 33384352]
E2F4 (Transcription factor E2F4) regulates transcription of [this gene product] [HTRIdb; PMID 17531812]
QRICH1 (Transcriptional regulator QRICH1) induces transcription of [this gene product] [SIGNOR; PMID 33384352]
STAT6 (Signal transducer and activator of transcription 6) regulates transcription of [this gene product] [PAZAR; PMID 21828071]

Intercellular roles and location: intracellular

Target: TARS2
Identifier: Q9BW92
Protein name: Threonine--tRNA ligase, mitochondrial